Text mining of the figure suggests these Homo sapiens genes: RBPJ, BRD4, MED1, CCDC85C, NUMB

Caption: Phase separation in Notch signaling for oncogenic Myc activation and developmental fate control. a NICD-Dependent Super-Enhancer Loop in T-ALL Cells. In human T-cell acute lymphoblastic leukemia (T-ALL) cells, Notch Intracellular Domain (NICD)-dependent super-enhancer loops activate the proto-oncogene Myc. This activation is facilitated by a phase-separated transcription machinery that sequesters Co-R and recruits RNA polymerase II (RNA pol II), BRD4, MED1, MAML, and RBPJ. These components form condensates that enhance the transcriptional activity required for Myc expression, contributing to oncogenic transformation in T-ALL. b Numb regulation of NICD during asymmetric cell division. Numb, a negative regulator of NICD signaling during asymmetric cell division, undergoes phase separation with polarity proteins Par3 and Ccdc85c. This phase separation sequesters Numb away from the Notch signaling pathway, promoting radial glial cell differentiation and proliferation. By sequestering Numb, phase-separated condensates modulate Notch pathway dynamics, influencing cellular fate decisions during development
Paper: Emerging regulatory mechanisms and functions of biomolecular condensates: implications for therapeutic targets. Soyoung Jeon, et al. Signal Transduct Target Ther. 2025;10(NA). PMC11701242, F9
Pathway figure: Phase separation in Notch signaling for oncogenic Myc activation and developmental fate control
